Regulon: BioQ regulon
Organism: Propionibacterium acnes KPA171202
Source: RegPrecise 3
Regulator type: Transcription factor
Regulation mode: repressor
Size: 8 genes in 5 operons
Method: comparative genomics reconstruction; positions are relative to the first gene's start codon
Biological process: Biotin biosynthesis
Effector: Biotin
Regulator family: TetR
Regulator locus tag: PPA1406
Regulog: BioQ - Actinomycetales

Regulated operons:
Operon bioY-bioM-bioN
  Site: ACTGAACGGTGTTCAAT at -75 (score 5.9)
  bioY (PPA1400): Substrate-specific component BioY of biotin ECF transporter
  bioM (PPA1399): ATPase component BioM of energizing module of biotin ECF transporter
  bioN (PPA1398): Transmembrane component BioN of energizing module of biotin ECF transporter
Operon bioQ
  Sites: CCTGAACGCCGTTCAGG at -55 (score 5.6); ATTGAACGGGATTCAAT at -38 (score 5)
  bioQ (PPA1406): biotin repressor, TetR family
Operon bioWF
  Site: ATTGAATGGTGTTCAAT at -50 (score 5.5)
  bioWF (PPA1866): pimeloyl-CoA synthetase/8-amino-7-oxononanoate synthase
Operon bioA-bioD
  Site: CCTGAACACTGTTCAAG at -121 (score 6)
  bioA (PPA0967): adenosylmethionine-8-amino-7-oxononanoate aminotransferase
  bioD (PPA0968): dethiobiotin synthetase
Operon bioB
  Sites: ATTGAATCCCGTTCAAT at 9 (score 5); CCTGAACGGCGTTCAGG at 26 (score 5.6)
  bioB (PPA1407): biotin synthase
